Curated chemical-gene interactions, Comparative Toxicogenomics Database
Organism: Rattus norvegicus

The compound results in increased expression of mRNA:
- Creb1, Ctcf, Lig4, Xrcc4 (PMID 19285016)
- Mir152, Mir155, Mir221 (PMID 19254429)
- Ctnnb1, Nr4a2 (PMID 27045591)
- Nos1, Ptgs2 (PMID 9500967)
- Avp (PMID 9406968)
- Bcl2 (PMID 17404573)

The compound results in increased expression of protein:
- Cd40, Tnf (PMID 18455351)
- Nedd4, Rnf40 (PMID 21734099)
- Avp (PMID 9406968)
- Fos (PMID 20346924)
- Gja1 (PMID 21177194)
- Il1b (PMID 19010416)
- Lig4 (PMID 19285016)
- Nr4a2 (PMID 27045591)
- Vim (PMID 8773480)

The compound results in decreased expression of mRNA:
- Efna3, Epha5 (PMID 18772502)
- Gsk3b (PMID 18932008)
- Mir494 (PMID 19254429)
- Pck1 (PMID 1371108)
- Tph2 (PMID 19840776)

The compound results in decreased expression of protein:
- Aqp2 (PMID 18653713)
- Epha5 (PMID 18772502)
- Oprm1 (PMID 17919468)
- Tph2 (PMID 19840776)

The compound affects the phosphorylation of protein:
- Gsk3b, Mapk1, Mapk3 (PMID 21364661)

The compound results in decreased activity of protein:
- Casp3 (PMID 21364661)
- Gsk3b (PMID 15247282)

The compound results in increased activity of protein:
- Ctnnb1 (PMID 20694829)

The compound affects the localization of protein:
- Gja1 (PMID 21177194)

The compound results in increased phosphorylation of protein:
- Gsk3b (PMID 23651617)

Interactions in context:
- [the compound co-treated with Pilocarpine] affects the reaction [Dexamethasone results in increased expression of ACE mRNA] (PMID 32494933)
- [the compound co-treated with Pilocarpine] affects the reaction [Dexamethasone results in increased expression of ACE protein] (PMID 32494933)
- [the compound co-treated with Pilocarpine] affects the reaction [Dexamethasone results in increased expression of AGTR1A protein] (PMID 32494933)
- [Dexamethasone co-treated with the compound co-treated with Pilocarpine] affects the expression of AGTR2 mRNA (PMID 32494933)
- [the compound co-treated with Pilocarpine] results in increased phosphorylation of AKT1 protein (PMID 31018114)
- Atenolol inhibits the reaction [the compound results in increased secretion of and results in increased activity of AMY1A protein] (PMID 21173550)
- Granisetron inhibits the reaction [the compound results in increased secretion of and results in increased activity of AMY1A protein] (PMID 21173550)
- the compound results in increased secretion of and results in increased activity of AMY1A protein (PMID 21173550)
- the compound inhibits the reaction [citronellal inhibits the reaction [Doxorubicin results in increased expression of BAX protein]] (PMID 34813134)
- the compound inhibits the reaction [Matrines results in increased expression of BAX protein] (PMID 37075934)
- the compound inhibits the reaction [citronellal inhibits the reaction [Doxorubicin results in decreased expression of BCL2 protein]] (PMID 34813134)
- the compound inhibits the reaction [Matrines results in decreased expression of BCL2 protein] (PMID 37075934)
- the compound inhibits the reaction [triptolide results in decreased expression of BCL2 protein] (PMID 30926361)
- the compound inhibits the reaction [manganese chloride results in decreased expression of BIRC5 mRNA] (PMID 24464479)
- the compound inhibits the reaction [Cisplatin results in decreased expression of BMI1 protein] (PMID 39608515)
- the compound affects the reaction [[gastrodin co-treated with rhyncophylline] affects the reaction [1-Methyl-4-phenylpyridinium affects the expression of CASP3 mRNA]] (PMID 33645131)
- the compound inhibits the reaction [Doxorubicin results in increased cleavage of CASP3 protein] (PMID 30377735)
- the compound inhibits the reaction [Heparin promotes the reaction [Doxorubicin results in increased cleavage of CASP3 protein]] (PMID 30377735)
- the compound inhibits the reaction [manganese chloride results in increased activity of CASP3 protein] (PMID 24464479)
- the compound inhibits the reaction [Rotenone results in increased activity of CASP3 protein] (PMID 27045591)
- the compound inhibits the reaction [[sodium arsenite results in increased abundance of Arsenic] which results in increased cleavage of CASP3 protein] (PMID 35993674)
- the compound inhibits the reaction [triptolide results in increased cleavage of CASP3 protein] (PMID 30926361)
- Rosiglitazone inhibits the reaction [the compound results in increased expression of CD40 protein] (PMID 18455351)
- [the compound co-treated with Pilocarpine] affects the reaction [Dexamethasone results in increased expression of CEBPA mRNA] (PMID 32494933)
- CTNNB1 protein affects the reaction [the compound results in increased expression of NR4A2 mRNA] (PMID 27045591)
- the compound inhibits the reaction [Doxorubicin results in decreased expression of CTNNB1 protein] (PMID 30377735)
- the compound inhibits the reaction [Heparin promotes the reaction [Doxorubicin results in decreased expression of CTNNB1 protein]] (PMID 30377735)
- the compound inhibits the reaction [manganese chloride results in decreased expression of CTNNB1 protein] (PMID 24464479)
- the compound inhibits the reaction [Rotenone results in decreased expression of and results in decreased phosphorylation of CTNNB1 protein] (PMID 27045591)
- the compound inhibits the reaction [wogonin results in decreased expression of CTNNB1 protein] (PMID 23872260)
- the compound promotes the reaction [CTNNB1 protein binds to NR4A2 promoter] (PMID 27045591)
- the compound promotes the reaction [CTNNB1 protein binds to NR4A2 protein] (PMID 27045591)
- [the compound results in decreased activity of GSK3B protein] which results in increased expression of CTNNB1 protein (PMID 18972237)
- [[the compound results in decreased activity of GSK3B protein] which results in increased expression of CTNNB1 protein] which affects the expression of GJA1 protein (PMID 18972237)
- the compound promotes the reaction [Cadmium results in increased expression of DDIT3 protein] (PMID 27658547)
- Butyrates promotes the reaction [the compound results in increased expression of FOS protein] (PMID 20346924)
- the compound inhibits the reaction [[1-Methyl-4-phenylpyridinium co-treated with puerarin] results in decreased phosphorylation of FYN protein] (PMID 32763437)
- the compound inhibits the reaction [triptolide results in increased expression of FYN protein] (PMID 30926361)
- [the compound co-treated with Pilocarpine] results in increased expression of GFAP mRNA (PMID 31018114)
- [the compound co-treated with Pilocarpine] results in increased expression of GFAP protein (PMID 31018114)
- the compound inhibits the reaction [wogonin results in increased expression of GFAP protein] (PMID 23872260)
- [the compound co-treated with Pilocarpine] affects the reaction [Dexamethasone results in decreased expression of GLUD1 mRNA] (PMID 32494933)
- [the compound co-treated with Pilocarpine] affects the reaction [Dexamethasone results in decreased expression of GLUD2 mRNA] (PMID 32494933)
- [Dexamethasone co-treated with the compound co-treated with Pilocarpine] affects the expression of GRM1 mRNA (PMID 32494933)
- the compound promotes the reaction [Cadmium results in increased phosphorylation of GSK3A protein] (PMID 27658547)
- calyculin A promotes the reaction [the compound results in increased phosphorylation of GSK3B protein] (PMID 12813129)
- [the compound co-treated with Cisplatin] results in increased phosphorylation of GSK3B protein (PMID 31220555)
- the compound inhibits the reaction [manganese chloride results in decreased phosphorylation of and results in increased activity of GSK3B protein] (PMID 24464479)
- the compound inhibits the reaction [Matrines results in decreased phosphorylation of GSK3B protein] (PMID 37075934)
- the compound inhibits the reaction [Sevoflurane results in decreased phosphorylation of GSK3B protein] (PMID 20807582)
- the compound inhibits the reaction [triptolide results in increased phosphorylation of GSK3B protein] (PMID 30926361)
- the compound promotes the reaction [Cadmium results in increased phosphorylation of GSK3B protein] (PMID 27658547)
- the compound promotes the reaction [Cisplatin results in increased phosphorylation of GSK3B protein] (PMID 39608515)
- [the compound results in decreased activity of GSK3B protein] inhibits the reaction [manganese chloride results in increased phosphorylation of MAPT protein] (PMID 20937724)
- the compound results in increased phosphorylation of and results in decreased activity of GSK3B protein (PMID 12813129, 26459185)
- [the compound co-treated with Pilocarpine] affects the reaction [Dexamethasone results in increased expression of HMGB1 mRNA] (PMID 32494933)
- [the compound co-treated with Pilocarpine] affects the reaction [Dexamethasone results in increased expression of HMGB1 protein] (PMID 32494933)
- the compound affects the reaction [[gastrodin co-treated with rhyncophylline] affects the reaction [1-Methyl-4-phenylpyridinium affects the expression of HMOX1 protein]] (PMID 33645131)
- the compound inhibits the reaction [Matrines results in decreased expression of HMOX1 protein] (PMID 37075934)
- the compound promotes the reaction [Cadmium results in increased expression of HMOX1 protein] (PMID 27658547)
- [the compound co-treated with Pilocarpine] results in increased expression of IL1B mRNA (PMID 31018114)
- [the compound co-treated with Pilocarpine] results in increased expression of IL1B protein (PMID 31018114)
- [the compound co-treated with Pilocarpine] results in increased expression of IL6 mRNA (PMID 31018114)
- [the compound co-treated with Pilocarpine] results in increased expression of IL6 protein (PMID 31018114)
- the compound inhibits the reaction [Valproic Acid results in increased expression of IL6 protein] (PMID 36535311)
- the compound inhibits the reaction [[sodium arsenite results in increased abundance of Arsenic] which results in increased phosphorylation of MAPT protein] (PMID 35993674)
- [the compound co-treated with Pilocarpine] results in increased expression of MIR200C mRNA (PMID 31018114)
- the compound inhibits the reaction [Benzo(a)pyrene results in decreased expression of MYC protein] (PMID 22100782)
- the compound affects the reaction [triptolide affects the expression of NFE2L2 protein] (PMID 30926361)
- the compound inhibits the reaction [[1-Methyl-4-phenylpyridinium co-treated with puerarin] results in increased activity of NFE2L2 protein] (PMID 32763437)
- the compound inhibits the reaction [Matrines results in decreased expression of NFE2L2 protein] (PMID 37075934)
- the compound inhibits the reaction [citronellal inhibits the reaction [Doxorubicin results in increased expression of NHE1 protein]] (PMID 34813134)
- the compound inhibits the reaction [citronellal inhibits the reaction [Doxorubicin results in increased expression of NPPB protein]] (PMID 34813134)
- the compound affects the reaction [[gastrodin co-treated with rhyncophylline] affects the reaction [1-Methyl-4-phenylpyridinium affects the expression of NQO1 protein]] (PMID 33645131)
- [the compound co-treated with Pilocarpine] affects the reaction [Dexamethasone results in increased expression of NR3C1 mRNA] (PMID 32494933)
- [the compound co-treated with Pilocarpine] affects the reaction [Dexamethasone results in increased expression of NR3C1 protein] (PMID 32494933)
- the compound inhibits the reaction [Rotenone results in decreased expression of NR4A2 protein] (PMID 27045591)
- 3-chloroacetylindole affects the reaction [[Pilocarpine co-treated with the compound] affects the expression of PARP1 protein] (PMID 31396050)
- bisindolylmaleimide affects the reaction [[Pilocarpine co-treated with the compound] affects the expression of PARP1 protein] (PMID 31396050)
- the compound inhibits the reaction [Doxorubicin results in increased cleavage of PARP1 protein] (PMID 30377735)
- the compound promotes the reaction [Cadmium results in increased cleavage of PARP1 protein] (PMID 27658547)
- [Pilocarpine co-treated with the compound] affects the expression of PARP1 protein (PMID 31396050)
- U 0126 affects the reaction [[Pilocarpine co-treated with the compound] affects the expression of PARP1 protein] (PMID 31396050)
- the compound inhibits the reaction [Bucladesine results in increased expression of PCK1 mRNA] (PMID 1371108)
- the compound inhibits the reaction [Dexamethasone results in increased expression of PCK1 mRNA] (PMID 1371108)
- [Pilocarpine co-treated with the compound co-treated with 3-chloroacetylindole] results in decreased phosphorylation of PEA15 protein (PMID 31396050)
- [Pilocarpine co-treated with the compound] results in decreased phosphorylation of PEA15 protein (PMID 31396050)
- [the compound co-treated with Pilocarpine] results in decreased expression of RECK mRNA (PMID 31018114)
- [the compound co-treated with Pilocarpine] results in decreased expression of RECK protein (PMID 31018114)
- 3-chloroacetylindole affects the reaction [[Pilocarpine co-treated with the compound] results in increased phosphorylation of RELA protein] (PMID 31396050)
- bisindolylmaleimide affects the reaction [[Pilocarpine co-treated with the compound] results in increased phosphorylation of RELA protein] (PMID 31396050)
- [Pilocarpine co-treated with the compound] results in increased phosphorylation of RELA protein (PMID 31396050)
- U 0126 affects the reaction [[Pilocarpine co-treated with the compound] results in increased phosphorylation of RELA protein] (PMID 31396050)
- [the compound co-treated with Pilocarpine] affects the reaction [Dexamethasone results in increased expression of TLR4 mRNA] (PMID 32494933)
- [the compound co-treated with Pilocarpine] results in increased expression of TNF mRNA (PMID 31018114)
- [the compound co-treated with Pilocarpine] results in increased expression of TNF protein (PMID 31018114)
- Rosiglitazone inhibits the reaction [the compound results in increased expression of TNF protein] (PMID 18455351)
- the compound inhibits the reaction [Cisplatin results in increased expression of TP53 protein] (PMID 39608515)

Effects on cell and tissue processes:
- the compound results in decreased activation of adenylate cyclase activity, in Cerebral Cortex, Cell Membrane (PMID 1653373)
- the compound inhibits the reaction [Isoflurophate results in decreased anterograde axonal transport], in Cerebral Cortex, Neurons, Cells, Cultured (PMID 31962143)
- 3-chloroacetylindole promotes the reaction [[Pilocarpine co-treated with the compound] results in increased apoptotic process], in Dentate Gyrus, Astrocytes (PMID 31396050)
- AKT activator SC79 inhibits the reaction [[Pilocarpine co-treated with the compound] results in increased apoptotic process], in Dentate Gyrus, Astrocytes (PMID 31396050)
- the compound affects the reaction [[gastrodin co-treated with rhyncophylline] inhibits the reaction [1-Methyl-4-phenylpyridinium results in increased apoptotic process]], in PC12 Cells (PMID 33645131)
- [the compound co-treated with Pilocarpine] results in increased apoptotic process, in Hippocampus, Neurons (PMID 31018114)
- the compound inhibits the reaction [Matrines results in increased apoptotic process], in Kidney Tubules, Proximal, Epithelial Cells, Cell Line (PMID 37075934)
- the compound inhibits the reaction [triptolide results in increased apoptotic process], in Kidney Tubules, Epithelial Cells, Cell Line (PMID 30926361)
- [the compound results in decreased activity of GSK3B protein] inhibits the reaction [APP protein alternative form results in increased apoptotic process], in PC12 Cells (PMID 19268480)
- [the compound results in decreased activity of GSK3B protein] inhibits the reaction [Doxorubicin results in increased apoptotic process], in Heart Ventricles, Muscle Cells (PMID 17250809)
- the compound results in decreased apoptotic process, in Brain, Neurons (PMID 21364661)
- N-(oxo-5,6-dihydrophenanthridin-2-yl)-N,N-dimethylacetamide hydrochloride promotes the reaction [[Pilocarpine co-treated with the compound] results in increased apoptotic process], in Dentate Gyrus, Astrocytes (PMID 31396050)
- [Pilocarpine co-treated with the compound co-treated with 3-chloroacetylindole] results in increased apoptotic process, in CA1 Region, Hippocampal, Astrocytes (PMID 31396050)
- [Pilocarpine co-treated with the compound] results in increased apoptotic process, in Dentate Gyrus, Astrocytes (PMID 31396050)
- U 0126 promotes the reaction [[Pilocarpine co-treated with the compound] results in increased apoptotic process], in Dentate Gyrus, Astrocytes (PMID 31396050)
- the compound results in decreased autophagy (PMID 21364661)
- the compound inhibits the reaction [Cisplatin results in increased cell death], in Hair Cells, Auditory, Outer (PMID 31220555)
- the compound inhibits the reaction [Levodopa results in increased cell death], in PC12 Cells (PMID 18387727)
- the compound inhibits the reaction [Rotenone results in increased cell death], in PC12 Cells (PMID 27045591)
- the compound promotes the reaction [Cadmium results in increased cell death], in Kidney Tubules, Proximal, Cell Line (PMID 27658547)
- the compound inhibits the reaction [APP protein alternative form results in decreased cell population proliferation], in PC12 Cells (PMID 24726523)
- the compound inhibits the reaction [bisphenol A results in decreased cell population proliferation], in Neural Stem Cells, Cells, Cultured (PMID 25963729)
- the compound inhibits the reaction [Rotenone results in decreased cell population proliferation], in PC12 Cells (PMID 27045591)
- the compound promotes the reaction [Cadmium results in decreased cell population proliferation], in Kidney Tubules, Proximal, Cell Line (PMID 27658547)
- the compound promotes the reaction [Curcumin inhibits the reaction [bisphenol A results in decreased cell population proliferation]], in Neural Stem Cells, Cells, Cultured (PMID 25963729)
- the compound results in increased cell population proliferation, in Pituitary Gland, Astrocytes (PMID 11041201)
- the compound results in increased cell population proliferation, in Neural Stem Cells, Cells, Cultured (PMID 25963729)
- the compound inhibits the reaction [Matrines results in decreased cellular metabolic process], in Kidney Tubules, Proximal, Epithelial Cells, Cell Line (PMID 37075934)
- the compound inhibits the reaction [triptolide results in decreased cellular metabolic process], in Kidney Tubules, Epithelial Cells, Cell Line (PMID 30926361)
- the compound inhibits the reaction [citronellal inhibits the reaction [Doxorubicin results in increased collagen fibril organization]], in Myocardium (PMID 34813134)
- [the compound co-treated with Pilocarpine] results in increased defecation, in Rectum (PMID 30639357)
- the compound inhibits the reaction [citronellal inhibits the reaction [[Doxorubicin results in increased detection of oxidative stress] which results in decreased abundance of Glutathione]], in Heart (PMID 34813134)
- the compound inhibits the reaction [citronellal inhibits the reaction [[Doxorubicin results in increased detection of oxidative stress] which results in increased abundance of Malondialdehyde]], in Heart (PMID 34813134)
- the compound inhibits the reaction [[Matrines results in increased detection of oxidative stress] which results in increased abundance of Malondialdehyde], in Kidney Tubules, Proximal, Epithelial Cells, Cell Line (PMID 37075934)
- the compound inhibits the reaction [[Matrines results in increased detection of oxidative stress] which results in increased abundance of Reactive Oxygen Species], in Kidney Tubules, Proximal, Epithelial Cells, Cell Line, Intracellular Space (PMID 37075934)
- the compound promotes the reaction [[Cisplatin results in increased detection of oxidative stress] which results in increased abundance of Malondialdehyde], in Serum (PMID 39608515)
- [Curcumin co-treated with the compound] inhibits the reaction [bisphenol A results in increased glial cell differentiation], in Neural Stem Cells, Cells, Cultured (PMID 25963729)
- the compound inhibits the reaction [bisphenol A results in increased glial cell differentiation], in Neural Stem Cells, Cells, Cultured (PMID 25963729)
- the compound results in increased glial cell differentiation, in Neural Stem Cells, Cells, Cultured (PMID 25963729)
- the compound results in decreased gluconeogenesis, in Hepatocytes, Cells, Cultured (PMID 1371108)
- [the compound co-treated with Pilocarpine] affects the reaction [[Dexamethasone affects glutamate metabolic process] which results in increased abundance of Glutamic Acid], in Hippocampus (PMID 32494933)
- the compound inhibits the reaction [[triptolide results in decreased glutathione biosynthetic process] which results in decreased abundance of Glutathione], in Kidney Tubules, Epithelial Cells, Cell Line, Intracellular Space (PMID 30926361)
- the compound inhibits the reaction [[sodium arsenite results in increased abundance of Arsenic] which results in decreased learning], in Hippocampus, Neurons (PMID 35993674)
- [the compound co-treated with Pilocarpine] results in increased lipid catabolic process, in Hippocampus, Neurons (PMID 31018114)
- Ketamine inhibits the reaction [[the compound co-treated with Pilocarpine] results in increased mastication], in Mouth (PMID 30639357)
- [the compound co-treated with Pilocarpine] results in increased mastication, in Mouth (PMID 30639357)
- the compound inhibits the reaction [Matrines results in increased membrane depolarization], in Kidney Tubules, Proximal, Epithelial Cells, Cell Line, Mitochondria (PMID 37075934)
- [the compound co-treated with sodium carbonate] results in increased membrane lipid catabolic process, in Kidney (PMID 3753101)
- arachidonylcyclopropylamide promotes the reaction [[the compound results in increased abundance of Lithium] which results in decreased memory], in Hippocampus (PMID 31715133)
- the compound inhibits the reaction [[sodium arsenite results in increased abundance of Arsenic] which results in decreased memory], in Hippocampus, Neurons (PMID 35993674)
- [the compound results in increased abundance of Lithium] promotes the reaction [arachidonylcyclopropylamide results in decreased memory], in Hippocampus (PMID 31715133)
- [the compound results in increased abundance of Lithium] which results in decreased memory, in Hippocampus (PMID 31715133)
- besonprodil inhibits the reaction [[the compound co-treated with Pilocarpine] results in increased microglial cell activation], in CA1 Region, Hippocampal (PMID 30639357)
- besonprodil inhibits the reaction [[the compound co-treated with Pilocarpine] results in increased microglial cell activation], in Amygdala (PMID 30639357)
- Ketamine inhibits the reaction [[the compound co-treated with Pilocarpine] results in increased microglial cell activation], in CA1 Region, Hippocampal (PMID 30639357)
- Ketamine inhibits the reaction [[the compound co-treated with Pilocarpine] results in increased microglial cell activation], in Amygdala (PMID 30639357)
- [the compound co-treated with Pilocarpine] results in increased microglial cell activation, in CA1 Region, Hippocampal (PMID 30639357)
- [the compound co-treated with Pilocarpine] results in increased microglial cell activation, in Amygdala (PMID 30639357)
- [the compound co-treated with Pilocarpine] results in increased microglial cell activation, in Dentate Gyrus (PMID 30639357)
- Ketamine inhibits the reaction [[the compound co-treated with Pilocarpine] results in increased muscle contraction], in Forelimb (PMID 30639357)
- [the compound co-treated with Pilocarpine] results in increased muscle contraction, in Forelimb (PMID 30639357)
- the compound affects the reaction [[gastrodin co-treated with rhyncophylline] inhibits the reaction [1-Methyl-4-phenylpyridinium results in increased negative regulation of mitotic cell cycle]], in PC12 Cells (PMID 33645131)
- besonprodil inhibits the reaction [[the compound co-treated with Pilocarpine] affects neuron cellular homeostasis], in CA1 Region, Hippocampal (PMID 30639357)
- besonprodil inhibits the reaction [[the compound co-treated with Pilocarpine] affects neuron cellular homeostasis], in Amygdala (PMID 30639357)
- besonprodil inhibits the reaction [[the compound co-treated with Pilocarpine] affects neuron cellular homeostasis], in Dentate Gyrus (PMID 30639357)
- Ketamine inhibits the reaction [[the compound co-treated with Pilocarpine] affects neuron cellular homeostasis], in CA1 Region, Hippocampal (PMID 30639357)
- Ketamine inhibits the reaction [[the compound co-treated with Pilocarpine] affects neuron cellular homeostasis], in Amygdala (PMID 30639357)
- Ketamine inhibits the reaction [[the compound co-treated with Pilocarpine] affects neuron cellular homeostasis], in Dentate Gyrus (PMID 30639357)
- [the compound co-treated with Pilocarpine] affects neuron cellular homeostasis, in CA1 Region, Hippocampal (PMID 30639357)
- [the compound co-treated with Pilocarpine] affects neuron cellular homeostasis, in Amygdala (PMID 30639357)
- [the compound co-treated with Pilocarpine] affects neuron cellular homeostasis, in Dentate Gyrus (PMID 30639357)
- [Curcumin co-treated with the compound] inhibits the reaction [bisphenol A results in decreased neuron differentiation], in Neural Stem Cells, Cells, Cultured (PMID 25963729)
- the compound inhibits the reaction [bisphenol A results in decreased neuron differentiation], in Neural Stem Cells, Cells, Cultured (PMID 25963729)
- the compound results in increased neuron differentiation, in Neural Stem Cells, Cells, Cultured (PMID 25963729)
- the compound inhibits the reaction [trimethyltin results in increased positive regulation of apoptotic DNA fragmentation], in Cerebral Cortex, Astrocytes, Cells, Cultured (PMID 26459185)
- the compound inhibits the reaction [manganese chloride results in increased positive regulation of apoptotic process], in PC12 Cells (PMID 24464479)
- the compound results in increased positive regulation of autophagosome assembly, in Cerebral Cortex, Astrocytes, Cells, Cultured (PMID 26459185)
- the compound results in increased positive regulation of autophagosome maturation, in Cerebral Cortex, Astrocytes, Cells, Cultured (PMID 26459185)
- the compound inhibits the reaction [Gentamicins affects positive regulation of cell death], in Kidney Tubules (PMID 23651617)
- the compound inhibits the reaction [GRK2 protein affects the reaction [AGT protein results in increased positive regulation of cell size]], in Heart Ventricles, Myocytes, Cardiac, Cells, Cultured (PMID 28759639)
- the compound results in increased positive regulation of cell size, in Heart Ventricles, Myocytes, Cardiac, Cells, Cultured (PMID 28759639)
- the compound inhibits the reaction [[sodium arsenite results in increased abundance of Arsenic] which results in increased positive regulation of hippocampal neuron apoptotic process], in Hippocampus, Neurons (PMID 35993674)
- the compound affects positive regulation of signal transduction, in Kidney (PMID 23651617)
- 3-chloroacetylindole inhibits the reaction [[Pilocarpine co-treated with the compound] results in increased protein poly-ADP-ribosylation], in CA1 Region, Hippocampal, Astrocytes (PMID 31396050)
- 3-chloroacetylindole promotes the reaction [[Pilocarpine co-treated with the compound] results in decreased protein poly-ADP-ribosylation], in Dentate Gyrus, Astrocytes (PMID 31396050)
- bisindolylmaleimide inhibits the reaction [[Pilocarpine co-treated with the compound] results in increased protein poly-ADP-ribosylation], in CA1 Region, Hippocampal, Astrocytes (PMID 31396050)
- [Pilocarpine co-treated with the compound] results in decreased protein poly-ADP-ribosylation, in Dentate Gyrus, Astrocytes (PMID 31396050)
- [Pilocarpine co-treated with the compound] results in increased protein poly-ADP-ribosylation, in CA1 Region, Hippocampal, Astrocytes (PMID 31396050)
- U 0126 inhibits the reaction [[Pilocarpine co-treated with the compound] results in increased protein poly-ADP-ribosylation], in CA1 Region, Hippocampal, Astrocytes (PMID 31396050)
- U 0126 promotes the reaction [[Pilocarpine co-treated with the compound] results in decreased protein poly-ADP-ribosylation], in Dentate Gyrus, Astrocytes (PMID 31396050)
- the compound inhibits the reaction [puerarin inhibits the reaction [[1-Methyl-4-phenylpyridinium affects reactive oxygen species metabolic process] which results in increased abundance of Reactive Oxygen Species]], in PC12 Cells, Intracellular Space (PMID 32763437)
- the compound inhibits the reaction [Doxorubicin affects regulation of mitochondrial membrane potential], in Myocytes, Cardiac, Cells, Cultured (PMID 30377735)
- the compound inhibits the reaction [Cisplatin affects response to auditory stimulus], in Brain Stem (PMID 39608515)
- the compound inhibits the reaction [Isoflurophate results in decreased retrograde axonal transport], in Cerebral Cortex, Neurons, Cells, Cultured (PMID 31962143)
- [the compound co-treated with Pilocarpine] results in decreased righting reflex (PMID 30639357)
- [the compound co-treated with Pilocarpine] results in increased saliva secretion, in Mouth (PMID 30639357)
- the compound inhibits the reaction [Valproic Acid affects social behavior] (PMID 36535311)
- the compound inhibits the reaction [Matrines results in decreased superoxide dismutase activity], in Kidney Tubules, Proximal, Epithelial Cells, Cell Line (PMID 37075934)
- arachidonylcyclopropylamide promotes the reaction [[the compound results in increased abundance of Lithium] which results in decreased visual learning], in Hippocampus (PMID 31715133)
- [the compound results in increased abundance of Lithium] promotes the reaction [arachidonylcyclopropylamide results in decreased visual learning], in Hippocampus (PMID 31715133)
- [the compound results in increased abundance of Lithium] which results in decreased visual learning, in Hippocampus (PMID 31715133)

Compound: Lithium Chloride (MeSH D018021)
